Organism: Homo sapiens
Source: PhosphoSitePlus regulatory sites

Modified sites with a known effect (5):
- K57 ubiquitylation: GRQYTLKkTTTYTQG | function: intracellular localization | process: carcinogenesis, inhibited; cell growth, inhibited; cell motility, inhibited; signaling pathway regulation | note: inhibits the MYC signaling pathway, inhibits gastric cancer progression, inhibits tumor growth | PMID 37409971
- Y133 phosphorylation: AIVHLINyQDDAELA | function: molecular association, regulation | process: transcription, induced | protein binding: TCF4 (disrupted); CTNNA1 (disrupted); Desmoplakin (induced) | PMID 14517306
- Y550 phosphorylation: AAGTQQPyTDGVRME | function: molecular association, regulation | process: transcription, induced | protein binding: Desmoplakin (disrupted); CTNNA1 (induced) | PMID 14517306
- Y644 phosphorylation: RNEGTATyAAAVLFR | function: molecular association, regulation | process: transcription, induced | protein binding: CDH1 (disrupted); CTNNA1 (disrupted); Desmoplakin (induced) | PMID 14517306
- S665 phosphorylation: PDYRKRVsVELTNSL | process: cell adhesion, induced | note: causes ultrastructural alterations at ICD | PMID 32508670

Protein: JUP (junction plakoglobin)
Protein type: Cytoskeletal; Motility/polarity/chemotaxis
UniProt: P14923
